Caption: The artificial biosynthetic pathway of hyperextended C25,C30-archaeal membrane lipids constructed in this study.
Paper: Construction of an artificial biosynthetic pathway for hyperextended archaeal membrane lipids in the bacterium Escherichia coli. Ryo Yoshida, et al. Synth Biol (Oxf). 2020;5(1):ysaa018. PMC7680562, F4
Pathway figure: Artificial biosynthetic pathway of hyperextended C25,C30-archaeal membrane lipids constructed in this study
